Target: HMCN1
Organism: Homo sapiens
Identifier: Q96RW7
Protein name: Hemicentin-1

Regulation collected from pathway and interaction resources:
1. AR (Androgen receptor) regulates transcription of HMCN1 [HTRIdb; PMID 20610535]
2. CTCF (Transcriptional repressor CTCF) induces transcription of HMCN1 [DoRothEA-A, ORegAnno, PAZAR, DoRothEA confidence A; PMID 22951020]
3. FOXA1 (Hepatocyte nuclear factor 3-alpha) regulates transcription of HMCN1 [PAZAR, ReMap, DoRothEA confidence B; PMID 21572391]
4. FOXP3 (Forkhead box protein P3) regulates transcription of HMCN1 [HTRIdb; PMID 20554955]

Intercellular roles and location: ecm, intracellular, secreted